The Death Effector Domain A (DedA) Family (TC 9.B.27)

Transporter Classification Database family. Class 9: Incompletely Characterized Transport Systems; subclass 9.B: Putative transport proteins.

The ubiquitous DedA family (family UPF0043) includes bacterial, archaeal and eukaryotic proteins. At least some members of the family have lipid (PS and cholesterol) scramblase activities (see below). The bacterial proteins are of about 200-250 residues with probably 6 TMSs. They are related to the DedA protein of E. coli (TC# 9.B.27.2.3) and several functionally unchararcterized proteins in eukaryotes (yeasts, plants and animals).YdjX and YdjZ in E. coli may be involved as dimers in selenite transport (Ledgham et al., 2005). Potential functions of these proteins such as in membrane homeostasis have been summarized by Doerrler et al., (2013). Mutations in DedA proteins exhibit phenotypes such as cell division defects, temperature sensitivity, altered lipid compositions, elevated envelope-related stress responses and loss of the proton motive force. DedA proteins are essential in some bacterial species (Doerrler et al., 2013; Sikdar et al., 2013). Several members of the DedA family (e.g., 9.B.27.1.8) have phospholipid (phosphatidyl serine) and cholesterol scramblase activities (Zhang et al. 2021; Nakao and Nakano 2022). Others may have oxalate transport activity (see TC# 9.B.27.1.7 and the next paragraph). Thus it seems that the DedA domain may be present in several protein of dissimilar function. The different subdomains may have differing topologies although most have a 6 TMS topology in a 3 + 3 TMS arrangement. TC subfamily 1 has an unusual TMS arrangement of 1 + 2 + 2 + 1 TMS arrangement; subfamilies 2, 4 and 5 probably have 6 TMSs in a 3 + 3 TMS arrangement; subfamily 3 seems to have a 2 + 2 TMS pattern, but it may be 3 + 3.

An oxalate-fermenting brown rot fungus, Fomitopsis palustris, secretes large amounts of oxalic acid during wood decay. Secretion of oxalic acid is indispensable for the degradation of wood cell walls. Watanabe et al., (2010) characterized an oxalate transporter, FpOAR, using membrane vesicles of F. palustris. FpOAR (Fomitopsis palustris oxalic acid resistance), from F. palustris by functional screening of yeast transformants with cDNAs grown on oxalic acid-containing plates. FpOAR is predicted to be a membrane protein that possesses six TMSs. A yeast transformant possessing FpOAR (FpOAR-transformant) acquired resistance to oxalic acid and contained less oxalate than the control transformant. FpOAR probably plays a role in wood decay by acting as a secondary transporter responsible for secretion of oxalate by F. palustris.

The DedA/Tvp38 family is a highly conserved and ancient family of membrane proteins with representatives in most sequenced genomes (Doerrler et al., 2013). Recent genetic approaches have revealed important roles for certain bacterial DedA family members in membrane homeostasis. Bacterial DedA family mutants display phenotypes such as cell division defects, temperature sensitivity, altered membrane lipid composition, elevated envelope-related stress responses, and loss of the proton motive force. The DedA family is essential in at least two species of bacteria:Borrelia burgdorferi and Escherichia coli under some conditions. Doerrler et al., (2013) described the phylogenetic distribution of the family and summarized progress toward understanding the functions of DedA proteins.

E. coli can normally grow between pH 5.5 and 9.5 while maintaining a cytoplasmic pH of about 7.6. Under alkaline conditions, bacteria rely upon proton-dependent transporters to maintain a constant cytoplasmic pH. The DedA/Tvp38 protein, YqjA, is critical for E. coli to survive between pH 8.5 and 9.5. YqjA requires sodium and potassium for this function. At low cation concentrations, osmolytes, including sucrose, can facilitate rescue of growth by YqjA at high pH suggesting that YqjA functions as an osmosensing cation-dependent proton transporter (Kumar and Doerrler 2015).

Colistin is a 'last resort' antibiotic for treatment of infections caused by some multidrug resistant Gram-negative bacterial pathogens. Some Gram-negative bacteria such as Burkholderia spp. are intrinsically resistant to high levels of colistin with minimal inhibitory concentrations (MIC) often above 0.5 mg/ml. DedA family proteins YqjA and YghB are conserved membrane transporters required for alkaline tolerance and resistance to several classes of dyes and antibiotics in E. coli. A DedA family protein in Burkholderia thailandensis (DbcA; DedA) is required for resistance to colistin (Panta et al. 2019). Mutation of dbcA results in >100-fold greater sensitivity to colistin. Colistin resistance is often conferred via covalent modification of lipopolysaccharide (LPS) lipid A. Mass spectrometry of lipid A of ΔdbcA showed a sharp reduction of aminoarabinose in lipid A compared to wild type. Complementation of colistin sensitivity of B. thailandensis ΔdbcA was observed by expression of dbcA, E. coli yghB or E. coli yqjA. Many proton-dependent transporters possess charged amino acids in transmembrane domains that take part in the transport mechanism and are essential for function. Site directed mutagenesis of conserved and predicted membrane embedded charged amino acids suggest that DbcA functions as a proton-dependent transporter. Direct measurement of membrane potential shows that B. thailandensis ΔdbcA is partially depolarized suggesting that loss of protonmotive force can lead to alterations in LPS structure and severe colistin sensitivity in this species (Panta et al. 2019).

Proteins containing the Pfam domain PF09335 ('SNARE_ASSOC'/ 'VTT '/'Tvp38') including Tmem41B are involved in early stages of autophagosome formation. They are vital in mouse embryonic development as well as a viral host factor of SARS-CoV-2. Using evolutionary covariance-derived information to construct and validate ab initio models, Mesdaghi et al. 2020 made domain boundary predictions and inferred local structural features. The structural bioinformatics analysis of Tmem41B and its homologues showed that they contain a tandem repeat that is clearly visible in evolutionary covariance data but much less so by sequence analysis. The internal repeat features two-fold rotational symmetry. Local structural features predicted to be present in Tmem41B were also present in Cl-/H+ antiporters. It was suggested that Tmem41B and its homologues are transporters for an as-yet uncharacterised substrate using H+ antiporter activity as its mechanism for energy coupling (Mesdaghi et al. 2020).

Precursors of peptidoglycan (PG) and other cell surface glycopolymers are synthesized in the cytoplasm and then delivered across the cell membrane bound to the recyclable lipid carrier undecaprenyl phosphate (C55-P). The transporter protein(s) that return C55-P to the cytoplasmic face of the cell membrane have been elusive. Sit et al. 2022 identified the DUF368-containing and DedA transmembrane protein families as candidate C55-P translocases. Gram-negative and -positive bacteria lacking their cognate DUF368-containing protein exhibited alkaline-dependent cell wall and viability defects, along with increased cell surface C55-P levels. pH-dependent synthetic genetic interactions between DUF368-containing proteins and DedA family members suggested that the putative C55-P transporter usage is dynamic and modulated by environmental inputs. C55-P transporter activity was required by the cholera pathogen for growth and cell shape maintenance in the intestine. Sit et al. 2022 proposed that conditional transporter reliance provides resilience in lipid carrier recycling, bolstering microbial fitness within and outside of the host.